Organism: Homo sapiens
EC: 2.7.10.2, 2.7.11.1
Location: Cell membrane; Cell junction; adherens junction
General function: Involved in protein kinase activity
Specific function: Downstream effector of CDC42 which mediates CDC42- dependent cell migration via phosphorylation of BCAR1. Binds to both poly- and mono-ubiquitin and regulates ligand-induced degradation of EGFR. Participates in clathrin-mediated endocytosis. May be involved both in adult synaptic function and plasticity and in brain development
Domains: Pkinase_Tyr (PF07714), GTPase_binding (PF09027), Inhibitor_Mig-6 (PF11555)

## Associated metabolites
Magnesium; Adenosine triphosphate; ADP; Epidermal growth factor

## Gene Ontology
Component: membrane; plasma membrane; cell part
Function: protein tyrosine kinase activity; protein kinase activity; non-membrane spanning protein tyrosine kinase activity; ion binding; catalytic activity; transferase activity, transferring phosphorus-containing groups; kinase activity; nucleoside binding; purine nucleoside binding; adenyl nucleotide binding; transferase activity; adenyl ribonucleotide binding; binding; atp binding; magnesium ion binding; protein binding; metal ion binding; cation binding
Process: metabolic process; cellular metabolic process; protein amino acid phosphorylation; phosphorylation; phosphate metabolic process; phosphorus metabolic process

## References
PMID 14702039, PMID 15489334, PMID 15592455, PMID 18691976, PMID 19369195, PMID 17081983, PMID 18083107, PMID 15951569, PMID 19534553, PMID 16641997, PMID 17389395, PMID 17344846, PMID 12522270, PMID 16288044, PMID 8497321, PMID 10587647, PMID 11278436, PMID 17494760, PMID 16472662, PMID 17182860, PMID 18477472, PMID 10360579, PMID 15308621

Protein: Activated CDC42 kinase 1 (gene TNK2, UniProt Q07912, HMDBP01350, locus 3q29); also called ACK-1, Tyrosine kinase non-receptor protein 2